Kinetic measurements of one enzymatic reaction
Athelia rolfsii: glucan 1,4-alpha-glucosidase (EC 3.2.1.3). Source: Purification and properties of the raw-starch-digesting glucoamylases from Corticium rolfsii (PMID 9802217).
  - forward direction; rate law Michaelis-Menten; pH 4.5, 30 °C; Km(Starch) 2e-07 M, Vmax 0.1033 g/(s g
  - forward direction; rate law Michaelis-Menten; pH 4.5, 30 °C; Vmax 0.1117 g/(s g, Km(Starch) 2e-07 M
  - forward direction; rate law Michaelis-Menten; pH 4.5, 30 °C; Vmax 0.1417 g/(s g, Km(Starch) 4.5e-05 M
  - forward direction; rate law Michaelis-Menten; pH 4.5, 30 °C; Vmax 0.145 g/(s g, Km(Starch) 4.8e-05 M
Athelia rolfsii: glucan 1,4-alpha-glucosidase (EC 3.2.1.3), Q12596. Source: Purification and properties of the raw-starch-digesting glucoamylases from Corticium rolfsii (PMID 9802217).
  - forward direction; rate law Michaelis-Menten; pH 4.5, 30 °C; Vmax 0.1017 g/(s g, Km(Starch) 3e-07 M
Bacteroides thetaiotaomicron: glucan 1,4-alpha-glucosidase (EC 3.2.1.3), susB (G8JZS4). Source: Structural and functional analysis of a glycoside hydrolase family 97 enzyme from Bacteroides thetaiotaomicron (PMID 18981178).
  - forward direction; rate law Michaelis-Menten; recombinant; pH 6.5, 37 °C; kcat/Km(Starch) 1.72e+05 M^-1 s^-1, concentration(unknown compound) 2.4e-09 to 1.2e-08 M, Km(Starch) 0.00067 ± 6e-05 M, kcat 115 ± 2.08 s^-1

Reaction: H2O + Starch <-> beta-D-Glucose + Amylose (SABIO-RK)